L-proline biosynthesis in Staphylococcus aureus (strain Mu50 / ATCC 700699)

Class: Amino-acid biosynthesis

Sub-pathway: L-glutamate 5-semialdehyde from L-ornithine
Step 1 of 1: Ornithine aminotransferase 1, gene rocD1 (SAV0185), UniProt P60295, EC 2.6.1.13
  a 2-oxocarboxylate + L-ornithine = L-glutamate 5-semialdehyde + an L-alpha-amino acid [RHEA:13877]
  Cofactors: pyridoxal 5'-phosphate
  Location: Cytoplasm
  Function: Catalyzes the interconversion of ornithine to glutamate semialdehyde.
  Evidence for the pathway: by sequence model
Step 1 of 1: Ornithine aminotransferase 2, gene rocD2 (SAV0957), UniProt P60297, EC 2.6.1.13
  a 2-oxocarboxylate + L-ornithine = L-glutamate 5-semialdehyde + an L-alpha-amino acid [RHEA:13877]
  Cofactors: pyridoxal 5'-phosphate
  Location: Cytoplasm
  Function: Catalyzes the interconversion of ornithine to glutamate semialdehyde.
  Evidence for the pathway: by sequence model

Sub-pathway: L-proline from L-glutamate 5-semialdehyde
Step 1 of 1: Pyrroline-5-carboxylate reductase, gene proC (SAV1503), UniProt Q99TZ0, EC 1.5.1.2
  L-proline + NADP(+) = (S)-1-pyrroline-5-carboxylate + NADPH + 2 H(+) [RHEA:14109]
  L-proline + NAD(+) = (S)-1-pyrroline-5-carboxylate + NADH + 2 H(+) [RHEA:14105]
  Location: Cytoplasm
  Function: Catalyzes the reduction of 1-pyrroline-5-carboxylate (PCA) to L-proline.
  Evidence for the pathway: by sequence model
